# Icosenoyl-CoA + H2O <=> CoA + Icosenoic acid
KEGG reaction R08186

[Equation]
Icosenoyl-CoA + H2O <=> CoA + Icosenoic acid

[Compounds]
  H2O (C00001, H2O)
  CoA (C00010, C21H36N7O16P3S)
  Icosenoic acid (C16526, C20H38O2)
  Icosenoyl-CoA (C16530, C41H72N7O17P3S)

[Substrate-product pairs]
  CoA / Icosenoyl-CoA (RC00004)
  Icosenoic acid / Icosenoyl-CoA (RC00014)

[Pathways]
  Biosynthesis of unsaturated fatty acids (map01040)

[Enzymes]
  (EC 3.1.2.-)
